L-homocysteine zwitterion
Type: small molecule
Organism: Homo sapiens
Identifier: CHEBI:58199

Curated causal relations that act on it:
- CBS (Cystathionine beta-synthase) down-regulates the quantity of L-homocysteine zwitterion (small molecule) by chemical modification.
  Evidence (PMID 23981774; Homo sapiens): Cystathionine β-synthase (CBS) is a pyridoxal 5'-phosphate (PLP)-dependent enzyme that catalyzes the condensation of homocysteine with serine to generate cystathionine.
- CTH (Cystathionine gamma-lyase) down-regulates the quantity of L-homocysteine zwitterion (small molecule) by chemical modification.
  Evidence (PMID 19961860; Homo sapiens, kidney, liver, vascular cell): the role of CSE in this reaction pathway is to convert l-cystathionine into l-cysteine whilst generating α-ketobutyrate and ammonia (Fig. 1). The reaction proceeds via an α,γ-elimination mechanism where the C–γ–S bond of l-cystathionine is specifically cleaved to yield l-cysteine.12 Defects in this metabolic pathway are associated with cystathioninuria, l-cysteine deficiency and subsequent impairment of glutathione metabolism, as well as higher plasma homocysteine concentrations.13, 14, 15, 16, 17 Besides its role in the conversion of l-cystathionine into l-cysteine, studies have also shown that CSE can utilize l-cysteine as a substrate for producing H2S via an α,β-elimination reaction (Fig. 1).18, 19, 20 However, to date, no reports have clearly demonstrated the residues that affect CSE-mediated H2S production.